# GAETA_ALLOPOLYPLOID/PARENT-MIX1200_COMMONVAR_UP

Organism: Arabidopsis thaliana
Source: PlantGSEA

Up-regulated genes that were nonadditively expressed in allopolyploid line 1200 relative to the 1:1 parent mix--parentmix_1200_FDR_CommonVar (Dataset S2 PubmedID:19274085)

Background Studies in resynthesized Brassica napus allopolyploids indicate that homoeologous chromosome exchanges in advanced generations (S5:6) alter gene expression through the loss and doubling of homoeologous genes within the rearrangements. Rearrangements may also indirectly affect global gene expression if homoeologous copies of gene regulators within rearrangements have differential affects on the transcription of genes in networks. Methodology/Principal Findings We utilized Arabidopsis 70mer oligonucleotide microarrays for exploring gene expression in three resynthesized B. napus lineages at the S0:1 and S5:6 generations as well as their diploid progenitors B. rapa and B. oleracea. Differential gene expression between the progenitors and additive (midparent) expression in the allopolyploids were tested. The S5:6 lines differed in the number of genetic rearrangements, allowing us to test if the number of genes displaying nonadditive expression was related to the number of rearrangements. Estimates using per-gene and common variance ANOVA models indicated that 6¨C15% of 26,107 genes were differentially expressed between the progenitors. Individual allopolyploids showed nonadditive expression for 1.6¨C32% of all genes. Less than 0.3% of genes displayed nonadditive expression in all S0:1 lines and 0.1¨C0.2% were nonadditive among all S5:6 lines. Differentially expressed genes in the polyploids were over-represented by genes differential between the progenitors. The total number of differentially expressed genes was correlated with the number of genetic changes in S5:6 lines under the common variance model; however, there was no relationship using a per-gene variance model, and many genes showed nonadditive expression in S0:1 lines. Conclusions/Significance Few genes reproducibly demonstrated nonadditive expression among lineages, suggesting few changes resulted from a general response to polyploidization. Furthermore, our microarray analysis did not provide strong evidence that homoeologous rearrangements were a determinant of genome-wide nonadditive gene expression. In light of the inherent limitations of the Arabidopsis microarray to measure gene expression in polyploid Brassicas, further studies are warranted

Genes (425):
A/N-InvC, AAP7, ABCA11, ABCB15, ABCI11, ACR6, AFB4, AFP3, AGC1.7, AGL52, AGL6, AHP2, AIP2, ALDH7B4, AOX1A, APL, APRL4, ARR6, AT1G01240, AT1G02060, AT1G02770, AT1G05540, AT1G05550, AT1G06210, AT1G07310,
AT1G07460, AT1G08580, AT1G10040, AT1G10780, AT1G14460, AT1G14810, AT1G14990, AT1G15330, AT1G17230, AT1G17400, AT1G19540, AT1G21050, AT1G21610, AT1G22690, AT1G23680, AT1G24620, AT1G28327, AT1G29820, AT1G32580, AT1G32630, AT1G43040, AT1G43722, AT1G47730, AT1G49640, AT1G52060,
AT1G52450, AT1G53690, AT1G53980, AT1G57570, AT1G60010, AT1G61420, AT1G63470, AT1G63570, AT1G64100, AT1G66850, AT1G70360, AT1G70450, AT1G71110, AT1G71530, AT1G72140, AT1G72550, AT1G80280, AT1G80930, AT2G04410, AT2G05310, AT2G17050, AT2G18400, AT2G19530, AT2G20710, AT2G23910,
AT2G24040, AT2G24230, AT2G24860, AT2G27610, AT2G27940, AT2G28540, AT2G31710, AT2G32560, AT2G32710, AT2G35030, AT2G35580, AT2G36980, AT2G37220, AT2G37680, AT2G37690, AT2G38920, AT2G40130, AT2G40530, AT2G40570, AT2G41590, AT2G42360, AT2G42730, AT2G42930, AT2G44240, AT2G44370,
AT2G46230, AT3G02080, AT3G04000, AT3G04050, AT3G04640, AT3G06220, AT3G08960, AT3G10030, AT3G10430, AT3G10590, AT3G10930, AT3G12050, AT3G12180, AT3G12440, AT3G14430, AT3G14880, AT3G15130, AT3G15590, AT3G16530, AT3G18580, AT3G18800, AT3G19790, AT3G19900, AT3G20240, AT3G20360,
AT3G22421, AT3G22810, AT3G23170, AT3G23172, AT3G23270, AT3G23700, AT3G24840, AT3G25260, AT3G25790, AT3G26360, AT3G26390, AT3G26510, AT3G27473, AT3G27480, AT3G27550, AT3G27870, AT3G28690, AT3G29300, AT3G29800, AT3G43410, AT3G47560, AT3G47910, AT3G49030, AT3G49055, AT3G49200,
AT3G50370, AT3G51360, AT3G51990, AT3G54120, AT3G54530, AT3G55180, AT3G55520, AT3G55605, AT3G58260, AT3G58600, AT3G59330, AT3G62310, AT3G62960, AT4G00755, AT4G02480, AT4G09070, AT4G10880, AT4G11690, AT4G12370, AT4G12490, AT4G13070, AT4G13400, AT4G13650, AT4G13860, AT4G13960,
AT4G14270, AT4G15010, AT4G15720, AT4G15830, AT4G16190, AT4G17505, AT4G18080, AT4G18950, AT4G19720, AT4G21910, AT4G24340, AT4G24860, AT4G26170, AT4G28140, AT4G29760, AT4G30380, AT4G30750, AT4G32140, AT4G32960, AT4G33670, AT4G33770, AT4G33780, AT4G35140, AT4G35985, AT5G01170,
AT5G01200, AT5G02350, AT5G03495, AT5G05550, AT5G09910, AT5G11080, AT5G11430, AT5G12120, AT5G12360, AT5G13310, AT5G15640, AT5G15790, AT5G16210, AT5G17120, AT5G22730, AT5G23930, AT5G24480, AT5G26760, AT5G28500, AT5G33393, AT5G37890, AT5G38710, AT5G39865, AT5G40030, AT5G41450,
AT5G42670, AT5G44060, AT5G44550, AT5G45190, AT5G45920, AT5G51030, AT5G52410, AT5G53380, AT5G53990, AT5G54220, AT5G54530, AT5G57250, AT5G58150, AT5G58820, AT5G60990, AT5G61100, AT5G61450, AT5G61910, AT5G62510, AT5G62627, AT5G63490, AZI1, B ALPHA, BAG3, BEH4,
bHLH34, BTF3, CAD1, CEG, CHR1, CIPK13, CIPK19, CKB3, CML41, COBL1, COBL10, COR47, CPK26, CPK32, CPL3, CRK4, CSLC12, CSLD5, CSY3, CYCA1;1, CYCA3;3, CYP703A2, CYP707A4, CYP708A1, CYP71A15,
CYP71A16, CYP81D3, CYP81D8, CYP82G1, DAN1, DAR7, DEL3, DFR, DJ1F, EDA30, EDA34, EDA9, EIF3E, EIF3G1, emb1211, emb2191, emb2386, EMB3144, ERF4, ERO2, FAR8, FdC1, FLP, ftsh9, GA20OX5,
GATA20, GDAP1, GLR2.2, GRXC2, GTE2, GTG1, GUN4, HAT14, HOS10, HSF4, HSFA2, HSP60, HXK3, IMK2, KAN2, KCS3, KEA5, LARP1c, LPAT3, LSM6A, LTA2, MAA3, MAN6, MCA1, MDAR1,
MEE59, MLO8, MSL4, MYB47, NAC024, NAC1, NAP1;2, NF-YC9, NIK3, NINJA, NIP6;1, NTMC2T5.2, OCP3, OFP9, ORS1, PAE2, PBC2, PEX19-1, PGK, PGL34, PIP3, PLP9, PM-ANT, PME31, PME38,
PMEI1, PMI15, PMT5, POB1, PP2-B15, PPa5, ProT3, PRR7, PRXR1, PSBP-2, PSBR, PTB2, PUP18, PYRB, QS, RABA3, RABA4a, RABB1a, RABG3d, RAD4, RALFL31, RAP2.2, RHA3B, RHL2, RHS18,
RKF2, RMA1, ROP2, RP2, RPF3, RPL16B, RR10, RR3, RRA3, RWA1, RWP1, SCP2, scpl5, SDHAF2, SGR5, sks18, SMC3, SR1, SR45, SS1, STK, SUMO2, SUVH5, SWEET10, SYNC1,
SYP124, TAF15b, TED4, TET6, TKI1, TON1B, TOPP7, TTN5, TZP, UBC12, UBP6, UMAMIT17, UMAMIT25, UTR2, UTR6, VAB2, VPS22, WNK8, WRKY28, WRKY59, WRKY71, XTH16, XTR6, YUC2, ZAT11

Authors: Liming Lai and Xijin Ge
Collection: Literature
